Glycosylation and related congenital defects
Homo sapiens pathway, WikiPathways WP4521
Classified as: disease pathway; N-acetylglucosamine, N-acetylmannosamine and N-acetylneuraminic acid dissimilation pathway; autosomal recessive disease; congenital disorder of glycosylation; inherited metabolic disorder; altered carbohydrate metabolic pathway

Glycosylation is the most common postranslational modification. Defects in this pathway lead to autosomal recessive disorders, called congenital disorders of glycosylation (CDG). Up to date about 50 CDGs have been identified and more are expected to be discovered. This category of metabolic disorders can be divided into four basic groups depending on where the glycosylation process occurs on the molecule. The depicts pathway depicts the group of N-glycosylation. Generally, N-glycosylation processes spread over three cellular compartments - cytosol, endoplasmic reticulum and Golgi apparatus. The associated mortality rate  in combination with the limited treatment options for CDG, points out the relevance for further investigations of this pathway. Disorders resulting from an enzyme defect are highlighted in pink. This pathway was inspired by Chapter 30 of the book of Blau (ISBN 3642403360 (978-3642403361)).

How the pathway is wired:
- Mevalonate => Polyprenol (Rhea 54384)
- Polyprenol => Dolichol (catalysed by SRD5A3; linked disease: Steroid 5 alpha-reductase 2 deficiency; Rhea 34281)
- Dolichol => Dolichol phosphate (catalysed by DOLK; linked disease: Dolichol kinase deficiency - CDG - Im; Rhea 13134)
- Dolichol phosphate => Dolichol-PP
- Dolichol-PP => GlcNAc-PP-Dol (catalysed by DPAGT1; linked disease: UDP-GlcNac:Dol-P-GlcNac- P-transferase deficiency - Ij; Rhea 13290; PMID 29459785)
- GlcNAc-PP-Dol => GlcNAc2-PP-Dol (catalysed by DPAGT1; linked disease: UDP-GlcNac:Dol-P-GlcNac- P-transferase deficiency - Ij; Rhea 23381; Added same Rhea ID as for reaction catalyzed through ALG13, however, DPAGT1 is not linked to this interaction in Rhea or UniProt.)
- GlcNAc-PP-Dol => GlcNAc2-PP-Dol (catalysed by ALG13; Rhea 23381)
- GlcNAc2-PP-Dol => ManGlcNAc2-PP-Dol (catalysed by ALG1; linked disease: Mannosyltransferase- 1-deficiency-CDG-Ik; Rhea 13866)
- ManGlcNAc2-PP-Dol => Man2GIcNAc2PP-Dol (catalysed by ALG2; linked disease: Mannosyltransferase- 2-deficiency-CDG-Ii; Rhea 29516)
- Man2GIcNAc2PP-Dol => Man3GIcNAc2-PP-Dol
- Man3GIcNAc2-PP-Dol => Man4GIcNAc2-PP-Dol (catalysed by ALG11; linked disease: Mannosyltransferase4- 5-deficiency (ALG11-CDG-Ip); Rhea 29524)
- Man4GIcNAc2-PP-Dol => Man5GIcNAc2-PP-Dol (catalysed by ALG11; linked disease: Mannosyltransferase4- 5-deficiency (ALG11-CDG-Ip); Rhea 29524)
- Man5GIcNAc2-PP-Dol + dolichyl beta-D-mannosyl phosphate => Man5-GlcNac2-PP-Dol + dolichyl phosphate (catalysed by ALG3; linked disease: Mannosyltransferase6 deficiency (CDG-Ic); Rhea 29528)
- Man5-GlcNac2-PP-Dol + Dol-P-Man -> Man6-GlcNac2-PP-Dol (catalysed by MPDU1; linked disease: Dol-P-Man utilization 1 deficiency (CDG-1f); dashed line)
- Man6-GlcNac2-PP-Dol => Man7-GlcNac2-PP-Dol (catalysed by ALG9; linked disease: Mannosyltransferase 7-9 deficiency (CDG-II); PMID 15987956)
- Man7-GlcNac2-PP-Dol => Man8-GlcNac2-PP-Dol (catalysed by ALG12; linked disease: Mannosyltransferase-8- deficiency-CDG-Ig (CDG-1g); Rhea 29536)
- Man8-GlcNac2-PP-Dol + dolichyl beta-D-mannosyl phosphate => Man9-GlcNac2-PP-Dol + dolichyl phosphate (catalysed by ALG9; linked disease: Mannosyltransferase 7-9 deficiency (CDG-II); Rhea 29540; PMID 15987956)
- Man9-GlcNac2-PP-Dol => GlcMan9-GlcNac2-PP-Dol (catalysed by ALG6; linked disease: Glucosyltransferase-1- deficiency-CDG-Ic (CDG1c); Rhea 30636)
- GlcMan9-GlcNac2-PP-Dol => Glc2Man9-GlcNac2-PP-Dol (catalysed by ALG8; linked disease: Glucosyltransferase 2 deficiency (CDG-Ih); Rhea 31308)
- Glc2Man9-GlcNac2-PP-Dol => Glc3Man9-GlcNac2-PP-Dol (catalysed by ALG8; linked disease: Glucosyltransferase 2 deficiency (CDG-Ih))
- Glc3Man9-GlcNac2-PP-Dol -> Glc3Man9-GlcNac2-Prot (catalysed by TUSC3, 30.16 (MAGT1); linked disease: Oligosaccharyl-transferase -subunit-tusc-3-deficiency, Magnesium transporter 1 deficiency (MAGT1-CDG); dashed line; PMID 24685145, 12887896)
- Glc3Man9-GlcNac2-Prot => Glc2Man9-GlcNac2-Prot + beta-D-glucose (catalysed by MOGS; linked disease: Glucosidase-1- deficiency- CDG-IIb (CDG-2b); Rhea 55989; PMID 10788335)
- Glc2Man9-GlcNac2-Prot -> Man3-GlcNac3-Prot (dashed line)
- Man3-GlcNac3-Prot + UDP-N-acetyl alpha-D-glucosamine => Man3-GlcNac4-Prot + UDP (catalysed by MGAT2; linked disease: N-acetylglucosaminyltransferase 2 deficiency (CDG-IIa); Rhea 12942; PMID 6366476, 7635144, 29666272)
- Man3-GlcNac3-Prot -> SiaGalMan3-GlcNac3-Prot (dashed line)
- Man3-GlcNac4-Prot => Gal2Man3-GlcNac4-Prot (catalysed by B4GALT1; linked disease: Beta-1,4-galactosyltransferase- 1-deficiency-CDG-IId (CDG-2d); PMID 11901181)
- Gal2Man3-GlcNac4-Prot => Sia2Gal2Man3-GlcNac4-Prot
- ALG14 modifies ALG13 (ALG14 may anchor ALG13 to the ER; PMID 16100110)
- 30.16 (MAGT1) -> Magnesium transporter 1 deficiency (MAGT1-CDG) (dashed line; PMID 23871722)
- Fructose 6-phosphate => Mannose 6-phosphate (catalysed by MPI; linked disease: Phosphomannose-isomerase- deficiency- CDG-Ib (CDG-1b); Rhea 12358)
- Mannose 6-phosphate => Mannose 1-phosphate (catalysed by PMM2; linked disease: Phosphomannomutase-2- deficiency- CDG-Ia (CDG-1a); Rhea 11142; PMID 11058895, 10527672, 17166182)
- Mannose 1-phosphate => GDP-mannose (catalysed by GMPPB; Rhea 15230)
- GDP-mannose + Dolichyl phosphate => Dol-P-Man + GDP (catalysed by DPM1; linked disease: GDP-Man:Dol-P mannosyltransferase subunit 1 deficiency-CDG Ie (CDG-1e); dashed line; Rhea 21185)
- DPM2 stimulates DPM1 (PMID 10835346)
- DPM2 binds DPM3 (PMID 10835346)

Members (25): DOLK, ALG13, DPAGT1, GMPPB, B4GALT1, DPM2, MGAT2, MOGS, TUSC3, MAGT1, ALG8, ALG6, ALG9, ALG12, MPDU1, ALG3, MPI, PMM2, DPM1, DPM3, SRD5A3, ALG1, ALG11, ALG2, ALG14

Compounds: dolichyl phosphate, UDP, beta-D-glucose, UDP-N-acetyl alpha-D-glucosamine, GlcNAc-PP-Dol, dolichyl beta-D-mannosyl phosphate, Dolichyl phosphate, GDP, Man5-GlcNac2-PP-Dol, Man8-GlcNac2-PP-Dol, Man7-GlcNac2-PP-Dol, Man6-GlcNac2-PP-Dol, Man9-GlcNac2-PP-Dol, Glc3Man9-GlcNac2-PP-Dol, Glc2Man9-GlcNac2-PP-Dol, GlcMan9-GlcNac2-PP-Dol, Glc2Man9-GlcNac2-Prot, Glc3Man9-GlcNac2-Prot, Man3-GlcNac4-Prot, Man3-GlcNac3-Prot, Sia2Gal2Man3-GlcNac4-Prot, Gal2Man3-GlcNac4-Prot, SiaGalMan3-GlcNac3-Prot, GDP-mannose, Dol-P-Man, Mannose 6-phosphate, Mannose 1-phosphate, Fructose 6-phosphate, Man5GIcNAc2-PP-Dol, Dolichol phosphate, Dolichol-PP, Man3GIcNAc2-PP-Dol, Man4GIcNAc2-PP-Dol, Dolichol, Polyprenol, Man2GIcNAc2PP-Dol, Mevalonate, ManGlcNAc2-PP-Dol, GlcNAc2-PP-Dol

Diagram labels: Golgi apparatus; Endoplasmic reticulum; Pathological role of MAGT1 related to mental retardation is questionable.
Notes on components:
- DOLK: Dolichol kinase, Book label: 30.38
- ALG13: Labelled in UniProt as Putative bifunctional UDP-N-acetylglucosamine transferase and deubiquitinase ALG13.
- ALG13: Found manually through RHEA identifier. This enzyme was not indicated in the Blau Book, but it catalyzes this exact reaction.
- DPAGT1: In UniProt described as UDP-N-acetylglucosamine--dolichyl-phosphate N-acetylglucosaminephosphotransferase.
- DPAGT1: Found manually through RHEA identifier reaction. Not indicated in the Blau Book Chapter 30.
- GlcNAc-PP-Dol: In RHEA: N-acetyl-α-D-glucosaminyl-diphosphodolichol
- GMPPB: AKA mannose-1-phosphate guanylyltransferase [https://en.wikipedia.org/wiki/Mannose-1-phosphate_guanylyltransferase]
- B4GALT1: AKA B4GALT1; beta-1,4-galactosyltransferase 1; book label: 30.34
- MGAT2: AKA MGAT2; N-acetylglucosaminyltransferase 2; book label: 30.13
- MGAT2: Function"Plays an essential role in protein N-glycosylation. Catalyzes the transfer of N-acetylglucosamine (GlcNAc) onto the free terminal mannose moiety in the core structure of the nascent N-linked glycan chain, giving rise to the second branch in complex glycans." [https://www.uniprot.org/uniprot/Q10469]
- MOGS: AKA GCS1; Glucosidase 1; book label: 30.14
- MOGS: Function:"Cleaves the distal alpha 1,2-linked glucose residue from the Glc3Man9GlcNAc2 oligosaccharide precursor in a highly specific manner." [https://www.uniprot.org/uniprot/Q13724]
- TUSC3: AKA TUSC3; oligosaccharyltransferase subunit tusc 3; book label: 30.15
- 30.16 (MAGT1): Aka MAGT1; magnesium transporter 1
- ALG8: AKA ALG8; Glucosyltransferase 2; book label: 30.6
- ALG6: Aka ALG6; glucosyltransferase 1; book label: 30.3
- ALG9: book label: 30.10
- ALG12: AKA ALG12, Mannosyltransferase 8; book label: 30.5
- ALG9: Aka ;mannosyltransferase 7-9; Book label: 30.10
- MPDU1: AKA MPDU1; Dol-P-Man utilization 1; Book label: 30.33
- ALG3: AKA ALG3, mannosyltransferase 6; Book label: 30.4
- ALG3: Function:"Adds the first Dol-P-Man derived mannose in an alpha-1,3 linkage to Man5GlcNAc2-PP-Dol" [https://www.uniprot.org/uniprot/Q92685]
- MPI: AKA MPI, phosphomannose isomerase; Book label: 30.2
- PMM2: AKA PMM, phosphomannomutase 2; book label: 30.1
- DPM1: AKA DPM1, GDP-Man:Dol-P mannosyltransferase subunit 1; book label: 30.31
- DPM3: AKA DPM3, GDP-Man:Dol-P mannosyltransferase 3; book label: 30.32
- DPM3: "Stabilizer subunit of the dolichol-phosphate mannose (DPM) synthase complex; tethers catalytic subunit DPM1 to the ER" [https://www.uniprot.org/uniprot/Q9P2X0]
- Dolichol phosphate: In RHEA stated as dolichyl phosphate, and in this reaction it results in a -2 charge.
- Dolichol-PP: In CheBi known as Dolichol diphosphate
- SRD5A3: Known as polyprenol reductase, which catalyzes reduction of the alpha-isoprene subunit of polyprenol. But also known to have steroid dehydrogenase activity. Book label:30.39
- ALG1: Chitobiosyldiphosphodolichol beta-mannosyltransferase mediates the hexosyl group transfer.
- ALG1: In Blau Book known as Mannosyltransferase 1, label: 30.9
- DPAGT1: Also known as UDP-N-acetylglucosamine-dolichyl-phosphate N-acetylglucosaminephosphotransferase, which transfers the hexosyl group. Book label: 30.8
- ALG11: GDP-Man:Man(3)GlcNAc(2)-PP- Dol alpha-1,2-mannosyltransferase; Book label: 30.11
- Dolichol: Full name in RHEA: di-trans,poly-cis-dolichol
- Polyprenol: In RHEA and UniProt known as di-trans,cis-polyprenol.
- ALG2: Alpha-1,3/1,6- mannosyltransferase ALG2; Book label: 30.7
- GlcNAc2-PP-Dol: Aka N-acetylglucosamine
Literature for components:
- DPM2: PMID 10944123, 10835346
- TUSC3: PMID 18452889
- MPI: PMID 10980531
- DPM3: PMID 10835346
- SRD5A3: PMID 20637498, 17986282, 10898110
- ALG11: PMID 20080937, 16878994
- Dolichol: PMID 15741281, 25270028
- Polyprenol: PMID 29297247
- Mevalonate: PMID 5288798
- ALG2: PMID 12684507
- ALG14: PMID 29874875
References:
- Kranz C et al. . PMID 14973782
- Cantagrel V et al. (2010) SRD5A3 is required for converting polyprenol to dolichol and is mutated in a congenital glycosylation disorder. Cell. PMID 20637498
- Frank CG et al. (2005) ALG9 mannosyltransferase is involved in two different steps of lipid-linked oligosaccharide biosynthesis. Glycobiology. PMID 15987956
- Tan J et al. (1995) The human UDP-N-acetylglucosamine: alpha-6-D-mannoside-beta-1,2- N-acetylglucosaminyltransferase II gene (MGAT2). Cloning of genomic DNA, localization to chromosome 14q21, expression in insect cells and purification of the recombinant protein. Eur J Biochem. PMID 7635144
- Matthijs G et al. (1999) Phosphomannomutase deficiency: the molecular basis of the classical Jaeken syndrome (CDGS type Ia). Mol Genet Metab. PMID 10527672
- Piton A et al. (2013) XLID-causing mutations and associated genes challenged in light of data from large-scale human exome sequencing. Am J Hum Genet. PMID 23871722
- Blau et al. (2014) Physician's Guide to the Diagnosis, Treatment, and Follow-Up of inherited Metabolic Diseases ISBN 978-3-642400337-8. ISBN 9783642403361
- Schachter H et al. (1983) Glycosyltransferases involved in elongation of N-glycosidically linked oligosaccharides of the complex or N-acetyllactosamine type. Methods Enzymol. PMID 6366476
- Thiel C et al. . PMID 12684507
- Frank CG et al. . PMID 15148656
- Schwarz M et al. (2004) Deficiency of GDP-Man:GlcNAc2-PP-dolichol mannosyltransferase causes congenital disorder of glycosylation type Ik. Am J Hum Genet. PMID 14973778
- Kadirvelraj R et al. (2018) HumanN-acetylglucosaminyltransferase II substrate recognition uses a modular architecture that includes a convergent exosite. Proc Natl Acad Sci U S A. PMID 29666272
- Hansske B et al. (2002) Deficiency of UDP-galactose:N-acetylglucosamine beta-1,4-galactosyltransferase I causes the congenital disorder of glycosylation type IId. J Clin Invest. PMID 11901181
- Stagljar I et al. (1994) New phenotype of mutations deficient in glucosylation of the lipid-linked oligosaccharide: cloning of the ALG8 locus. Proc Natl Acad Sci U S A. PMID 8016100
- Rodríguez Cruz PM et al. (2018) The Neuromuscular Junction and Wide Heterogeneity of Congenital Myasthenic Syndromes. Int J Mol Sci. PMID 29874875
- O'Reilly MK et al. (2006) In vitro evidence for the dual function of Alg2 and Alg11: essential mannosyltransferases in N-linked glycoprotein biosynthesis. Biochemistry. PMID 16878994
- Rind N et al. (2010) A severe human metabolic disease caused by deficiency of the endoplasmatic mannosyltransferase hALG11 leads to congenital disorder of glycosylation-Ip. Hum Mol Genet. PMID 20080937
- Matthijs G et al. (2000) Mutations in PMM2 that cause congenital disorders of glycosylation, type Ia (CDG-Ia). Hum Mutat. PMID 11058895
- Quelhas D et al. (2007) Congenital disorder of glycosylation type Ia: searching for the origin of common mutations in PMM2. Ann Hum Genet. PMID 17166182
- Cormier-Daire V et al. (2000) Congenital disorders of glycosylation IIa cause growth retardation, mental retardation, and facialdysmorphism. J Med Genet. PMID 11228641
- Wu X et al. (2003) Deficiency of UDP-GlcNAc:Dolichol Phosphate N-Acetylglucosamine-1 Phosphate Transferase (DPAGT1) causes a novel congenital disorder of Glycosylation Type Ij. Hum Mutat. PMID 12872255
- Garshasbi M et al. (2008) A defect in the TUSC3 gene is associated with autosomal recessive mental retardation. Am J Hum Genet. PMID 18452889
- Gao XD et al. (2005) Alg14 recruits Alg13 to the cytoplasmic face of the endoplasmic reticulum to form a novel bipartite UDP-N-acetylglucosamine transferase required for the second step of N-linked glycosylation. J Biol Chem. PMID 16100110
- De Praeter CM et al. (2000) A novel disorder caused by defective biosynthesis of N-linked oligosaccharides due to glucosidase I deficiency. Am J Hum Genet. PMID 10788335
- Miller BS et al. (2011) Pubertal development in ALG6 deficiency (congenital disorder of glycosylation type Ic). Mol Genet Metab. PMID 21334936
- Kranz C et al. (2007) A defect in dolichol phosphate biosynthesis causes a new inherited disorder with death in early infancy. Am J Hum Genet. PMID 17273964
- Parentini I et al. (2005) Accumulation of dolichol in older tissues satisfies the proposed criteria to be qualified a biomarker of aging. J Gerontol A Biol Sci Med Sci. PMID 15741281
- Maeda Y et al. . PMID 10835346
- Rush ET et al. (2017) Dolichol kinase deficiency (DOLK-CDG): Two new cases and expansion of phenotype. Am J Med Genet A. PMID 28816422
- Sagami H et al. (2018) The history and recent advances in research of polyprenol and its derivatives. Biosci Biotechnol Biochem. PMID 29297247
- Dick HM et al. (1970) Pitfalls in early diagnosis of oral epidermoid carcinoma. J Can Dent Assoc (Tor). PMID 5288798
- Niehues R et al. (1998) Carbohydrate-deficient glycoprotein syndrome type Ib. Phosphomannose isomerase deficiency and mannose therapy. J Clin Invest. PMID 9525984
- Molinari F et al. (2008) Oligosaccharyltransferase-subunit mutations in nonsyndromic mental retardation. Am J Hum Genet. PMID 18455129
- Tan J et al. (1996) Mutations in the MGAT2 gene controlling complex N-glycan synthesis cause carbohydrate-deficient glycoprotein syndrome type II, an autosomal recessive disease with defective brain development. Am J Hum Genet. PMID 8808595
- Schollen E et al. (2000) Genomic organization of the human phosphomannose isomerase (MPI) gene and mutation analysis in patients with congenital disorders of glycosylation type Ib (CDG-Ib). Hum Mutat. PMID 10980531
- Kelleher DJ et al. (2003) Oligosaccharyltransferase isoforms that contain different catalytic STT3 subunits have distinct enzymatic properties. Mol Cell. PMID 12887896
- Grubenmann CE et al. (2002) ALG12 mannosyltransferase defect in congenital disorder of glycosylation type lg. Hum Mol Genet. PMID 12217961
- Watanabe R et al. (2000) Initial enzyme for glycosylphosphatidylinositol biosynthesis requires PIG-P and is regulated by DPM2. EMBO J. PMID 10944123
- Kranz C et al. (2001) A mutation in the human MPDU1 gene causes congenital disorder of glycosylation type If (CDG-If). J Clin Invest. PMID 11733556
- Buczkowska A et al. (2015) Genetic defects in dolichol metabolism. J Inherit Metab Dis. PMID 25270028
- Würde AE et al. (2012) Congenital disorder of glycosylation type Ij (CDG-Ij, DPAGT1-CDG): extending the clinical and molecular spectrum of a rare disease. Mol Genet Metab. PMID 22304930
- Uemura M et al. (2008) Novel 5 alpha-steroid reductase (SRD5A3, type-3) is overexpressed in hormone-refractory prostate cancer. Cancer Sci. PMID 17986282
- Makridakis NM et al. (2000) Biochemical and pharmacogenetic dissection of human steroid 5 alpha-reductase type II. Pharmacogenetics. PMID 10898110
- Weinstein M et al. (2005) CDG-IL: an infant with a novel mutation in the ALG9 gene and additional phenotypic features. Am J Med Genet A. PMID 15945070
- Körner C et al. (1999) Carbohydrate deficient glycoprotein syndrome type IV: deficiency of dolichyl-P-Man:Man(5)GlcNAc(2)-PP-dolichyl mannosyltransferase. EMBO J. PMID 10581255
- Yoo J et al. (2018) GlcNAc-1-P-transferase-tunicamycin complex structure reveals basis for inhibition of N-glycosylation. Nat Struct Mol Biol. PMID 29459785
- Mohorko E et al. (2014) Structural basis of substrate specificity of human oligosaccharyl transferase subunit N33/Tusc3 and its role in regulating protein N-glycosylation. Structure. PMID 24685145
- Chantret I et al. (2003) A deficiency in dolichyl-P-glucose:Glc1Man9GlcNAc2-PP-dolichyl alpha3-glucosyltransferase defines a new subtype of congenital disorders of glycosylation. J Biol Chem. PMID 12480927
- Lefeber DJ et al. (2009) Deficiency of Dol-P-Man synthase subunit DPM3 bridges the congenital disorders of glycosylation with the dystroglycanopathies. Am J Hum Genet. PMID 19576565